Dacarbazine
Rattus norvegicus, Comparative Toxicogenomics Database, MeSH D003606

Effects on cell and tissue processes:
- Dacarbazine results in increased cellular response to light stimulus, in Skin (PMID 18264593)
- Dacarbazine results in increased cellular response to light stimulus, in Cornea (PMID 18264593)
